Elovl1: innate immunity interactions
Curated in InnateDB. Organism: Mus musculus.

Complex of 291 interactors (physical association; G3bp1 rna, Mug1 rna, Sepsecs rna, Kif24 rna, Rtn3 rna, Tmem210 rna, Bpifb5 rna, Bcas1 rna, Mamld1 rna, 4933411K16Rik rna, Mfge8 rna, Tead3 rna, Cope rna, P4htm rna, Dnttip1 rna, Rab11fip2 rna, Dnajc10 rna, Src rna, Fbxo28 rna, Fstl4 rna, Mrpl15 rna, Zc3h10 rna, Mob3b rna, Mt4 rna, Bdkrb1 rna, Hmox1 rna, 6030452D12Rik rna, Ubr3 rna, Ikbke rna, Ctnna1 rna, Dcaf7 rna, Kndc1 rna, Camk1g rna, Dcaf5 rna, Hira rna, Ranbp2 rna, Kpnb1 rna, Mink1 rna, BC025446 rna, 1700019G17Rik rna, Ddx17 rna, Taar9 rna, Pgf rna, Mapk8ip2 rna, Rps2 rna, Slc25a4 rna, Chid1 rna, Slc25a1 rna, Pycrl rna, Tmprss3 rna, Gm6460 rna, Draxin rna, Tnxb rna, Fus rna, Rangap1 rna, Stk17b rna, Gtpbp6 rna, Fgfr4 rna, Miox rna, 2310061C15Rik rna, Tnrc6c rna, Nlrc5 rna, Epn1 rna, Dlst rna, Neu1 rna, Asb13 rna, Rere rna, Luc7l2 rna, Srsf1 rna, Ccnc rna, Ebf4 rna, Chd4 rna, Mknk2 rna, Hadh rna, Scarf2 rna, 2310036O22Rik rna, Acsf2 rna, Cxcr4 rna, Ddi2 rna, Mtch2 rna, Zfp692 rna, Ifngr2 rna, March6 rna, Rundc3a rna, Snhg3 rna, Kpna2 rna, Sox15 rna, BC005537 rna, Hdac10 rna, Pcsk7 rna, Npm3 rna, Pfkl rna, Gabarap rna, Serpina10 rna, Ddx51 rna, Sdk2 rna, Csnk1g2 rna, Pi4ka rna, Rnf115 rna, Sumo3 rna, Gnpat rna, Masp2 rna, Tbrg4 rna, Vamp2 rna, Sdf2l1 rna, Alg9 rna, Cth rna, Parvg rna, Tssk5 rna, Sh3rf1 rna, Zranb2 rna, Sec24c rna, Recql5 rna, Psmd6 rna, Parl rna, Rsl24d1 rna, Rnf5 rna, Mdn1 rna, Rab4b rna, Rexo1 rna, Thumpd3 rna, Atp13a2 rna, Pou2af1 rna, Timm23 rna, Chd3 rna, Tmbim6 rna, Ifrd2 rna, Srsf5 rna, Gnas rna, Smg5 rna, Hnrnpab rna, Mal rna, Pex19 rna, Srpr rna, Rnf4 rna, Olfr1163 rna, Traf2 rna, Bap1 rna, Aspa rna, Shisa5 rna, Acaca rna, Ddx50 rna, Olfr684 rna, Rbx1 rna, Coq6 rna, Dtnb rna, Eif4g1 rna, Morc2a rna, Opn5 rna, Anapc2 rna, Lrrc33 rna, Rabggtb rna, Pdia6 rna, Tcf3 rna, Glt8d1 rna, Wdr61 rna, Inhbb rna, Adnp2 rna, Ilf3 rna, Ubp1 rna, Ranbp3 rna, R3hdm1 rna, Mcm7 rna, Xrn2 rna, Hiat1 rna, Mcm4 rna, Pa2g4 rna, P2rx4 rna, Dand5 rna, Slc29a1 rna, Elovl1 rna, Ccna2 rna, Rbm38 rna, Dtymk rna, Appbp2 rna, ORF61 rna, Mef2d rna, Mkrn1 rna, Tkt rna, Ddx49 rna, Dgkz rna, Amy1 rna, Nat10 rna, Ankzf1 rna, Cabin1 rna, Ptp4a2 rna, Lactb2 rna, Pml rna, Imp3 rna, Polr2d rna, Bst2 rna, Emd rna, 2010204K13Rik rna, D4Wsu53e rna, Lrrc71 rna, Rcl1 rna, Arhgap23 rna, Ahcy rna, Bhlhe40 rna, Cyb5r1 rna, Bag3 rna, Ivns1abp rna, Lphn1 rna, Ak2 rna, Spcs3 rna, Tug1 rna, Nedd8 rna, B4galt1 rna, Pitpnm2 rna, 2410001C21Rik rna, Actc1 rna, Rasal1 rna, Rnf123 rna, TDPOZ1 rna, 1300001I01Rik rna, Xrcc6bp1 rna, Rer1 rna, Cyb5b rna, Pcnp rna, Stmn1 rna, Nup62 rna, Gna11 rna, Ncapd2 rna, Dpp7 rna, Vipas39 rna, Arfgap1 rna, Cd72 rna, Mll2 rna, Klhdc2 rna, Mll3 rna, Rmnd1 rna, 2810008D09Rik rna, Wdr77 rna, Slc35c2 rna, Tlk2 rna, Pdcd6 rna, Irf3 rna, Rgl2 rna, Rrnad1 rna, Clk1 rna, BC005624 rna, Zcchc17 rna, Fermt3 rna, Dync1li1 rna, Ing4 rna, Ace rna, Mettl22 rna, Tef rna, Dnaja3 rna, Pafah1b3 rna, Pdcd11 rna, Atp2a1 rna, Sall1 rna, Ctsa rna, Atg4d rna, Rbm6 rna, Slc25a12 rna, Psmb7 rna, Dctn2 rna, Ino80 rna, Chtop rna, Fbxl3 rna, Bmi1 rna, Csnk1d rna, Arl1 rna, Clcn4-2 rna, Tuba3a rna, Oxct1 rna, Trim25 rna, Tbc1d23 rna, Pnp rna, Mbtd1 rna, Trim11 rna, Akt3 rna, Kif1c rna, Prpsap1 rna, Smap2 rna, Larp1 rna, Olfr456 rna, Supt4h1 rna, Spata2 rna, Uhrf1bp1l rna, Sae1 rna). rna immunoprecipitation, B cell, spleen, PMID 23553835